Type: synthetic organic

Targets:
1. NK2 receptor [TACR2] (antagonist; pKi 6.8-6.9; human; PMID 9190866)
2. NK3 receptor [TACR3] (antagonist, selective; pKi 7.4-9.0; human; PMID 9190866, 15265501, 11226387, 8691422)
3. NK3 receptor [Tacr3] (antagonist; pKi 7.3-7.4; rat; PMID 11226387)

Ligand: talnetant